Regulated entity: KRT8
Type: protein
Organism: Homo sapiens
Identifier: P05787
Protein name: Keratin, type II cytoskeletal 8

Curated causal relations that act on it:
- CDK1 (Cyclin-dependent kinase 1) up-regulates KRT8 by phosphorylation at Ser432 (SAYGGLTsPGLSYSL).
  Evidence (PMID 9524113; Homo sapiens): With regard to k8 phosphorylation at ser-431, it increases dramatically upon stimulation of cells with epidermal growth factor (egf) or after mitotic arrest and is the major k8 phosphorylated residue after incubating k8 immunoprecipitates with mitogen-activated protein or cdc2 kinases.
- MAPK11 (Mitogen-activated protein kinase 11) up-regulates KRT8 by phosphorylation at Ser74 (TVNQSLLsPLVLEVD).
  Evidence (PMID 11788583; Homo sapiens): Keratin 8 (k8) serine 73 occurs within a relatively conserved type ii keratin motif . Here we show that ser-73 is exclusively phosphorylated in vitro by p38 mitogen-activated protein kinase. The ser-73 --> ala-associated filament reorganization defect is rescued by a ser-73 --> asp mutation. Also, disease-causing keratin mutations can modulate keratin phosphorylation and organization, which may affect disease pathogenesis.
- MAPK12 (Mitogen-activated protein kinase 12) up-regulates KRT8 by phosphorylation at Ser74 (TVNQSLLsPLVLEVD).
  Evidence (PMID 11788583; Homo sapiens): Keratin 8 (k8) serine 73 occurs within a relatively conserved type ii keratin motif . Here we show that ser-73 is exclusively phosphorylated in vitro by p38 mitogen-activated protein kinase. The ser-73 --> ala-associated filament reorganization defect is rescued by a ser-73 --> asp mutation. Also, disease-causing keratin mutations can modulate keratin phosphorylation and organization, which may affect disease pathogenesis.
- MAPK13 (Mitogen-activated protein kinase 13) up-regulates KRT8 by phosphorylation at Ser74 (TVNQSLLsPLVLEVD).
  Evidence (PMID 11788583; Homo sapiens): Keratin 8 (k8) serine 73 occurs within a relatively conserved type ii keratin motif . Here we show that ser-73 is exclusively phosphorylated in vitro by p38 mitogen-activated protein kinase. The ser-73 --> ala-associated filament reorganization defect is rescued by a ser-73 --> asp mutation. Also, disease-causing keratin mutations can modulate keratin phosphorylation and organization, which may affect disease pathogenesis.
- MAPK14 (Mitogen-activated protein kinase 14) up-regulates KRT8 by phosphorylation at Ser74 (TVNQSLLsPLVLEVD).
  Evidence (PMID 11788583; Homo sapiens): Keratin 8 (k8) serine 73 occurs within a relatively conserved type ii keratin motif ((68)nqsllspl) and becomes phosphorylated in cultured cells and organs during mitosis, cell stress, and apoptosis. Here we show that ser-73 is exclusively phosphorylated in vitro by p38 mitogen-activated protein kinase.The ser-73 --> ala-associated filament reorganization defect is rescued by a ser-73 --> asp mutation. Also, disease-causing keratin mutations can modulate keratin phosphorylation and organization, which may affect disease pathogenesis.
- MAPK8 (Mitogen-activated protein kinase 8) up-regulates KRT8 by phosphorylation at Ser74 (TVNQSLLsPLVLEVD).
  Evidence (PMID 11781324; Homo sapiens): Kinase assays showed that c-jun n-terminal kinase (jnk) was also activated with activation kinetics corresponding to that of k8 phosphorylation. Furthermore, k8 was also phosphorylated on ser-73 by jnk in vitro. The ser-73 --> ala-associated filament reorganization defect is rescued by a ser-73 --> asp mutation. Also, disease-causing keratin mutations can modulate keratin phosphorylation and organization, which may affect disease pathogenesis.
  Evidence (PMID 11788583; Homo sapiens): Kinase assays showed that c-jun n-terminal kinase (jnk) was also activated with activation kinetics corresponding to that of k8 phosphorylation. Furthermore, k8 was also phosphorylated on ser-73 by jnk in vitro. The ser-73 --> ala-associated filament reorganization defect is rescued by a ser-73 --> asp mutation. Also, disease-causing keratin mutations can modulate keratin phosphorylation and organization, which may affect disease pathogenesis.
- PRKCD (Protein kinase C delta type) up-regulates KRT8 by phosphorylation at Ser74 (TVNQSLLsPLVLEVD).
  Evidence (PMID 15972820; Homo sapiens): The present study showed that shear stress, but not stretch, activates PKC delta and phosphorylates K8 Ser-73, which then mediates the disassembly/reorganization of keratin IF in AEC.
- p38 (protein family: MAPK13, MAPK12, MAPK11, MAPK14) up-regulates KRT8 by phosphorylation.
  Evidence (PMID 11788583; Homo sapiens; inferred from 70% family members): Keratin 8 (k8) serine 73 occurs within a relatively conserved type ii keratin motif . Here we show that ser-73 is exclusively phosphorylated in vitro by p38 mitogen-activated protein kinase. The ser-73 --> ala-associated filament reorganization defect is rescued by a ser-73 --> asp mutation. Also, disease-causing keratin mutations can modulate keratin phosphorylation and organization, which may affect disease pathogenesis.
- PTP4A3 (Protein tyrosine phosphatase type IVA 3) down-regulates the activity of KRT8 by dephosphorylation at Ser74 (TVNQSLLsPLVLEVD), Ser432 (SAYGGLTsPGLSYSL).
  Evidence (PMID 19115206; Homo sapiens, colonic cancer cell): the cytoskeletal intermediate filament keratin 8 (KRT8) was identified as a physiological PRL-3-interacting protein. Indeed, treatment with the PRL-3 inhibitor effectively suppressed the phosphorylation of KRT8 at S73 and S431 The site-specific phosphorylation of keratins induces the disassembly of these filaments, and the balance between their phosphorylation and dephosphorylation controls the continuous exchange of intermediate filament subunits between a soluble pool and polymerized filaments
  Evidence (PMID 19115206; Homo sapiens, colonic cancer cell): the cytoskeletal intermediate filament keratin 8 (KRT8) was identified as a physiological PRL-3-interacting protein. Indeed, treatment with the PRL-3 inhibitor effectively suppressed the phosphorylation of KRT8 at S73 and S431
- PTPN1 (Tyrosine-protein phosphatase non-receptor type 1) down-regulates the activity of KRT8 by dephosphorylation at Tyr267 (IAEVKAQyEDIANRS).
  Evidence (PMID 24003221; Homo sapiens, HT-29 cell): Keratin 8 phospho-Tyr-267 is dephosphorylated by PTP1B and promotes insolubility and filament organization, as does the paralogous GFAP tyrosine.
- PPP2CA (Serine/threonine-protein phosphatase 2A catalytic subunit alpha isoform) acts, with unknown effect, on KRT8 by dephosphorylation at Ser432 (SAYGGLTsPGLSYSL).
  Evidence (PMID 16554440; Homo sapiens, HT-29 cell): K8 Ser431-P is a physiologic substrate to PP2A during hyposmotic conditions and possibly other biologic contexts.
- PPP2CB (Serine/threonine-protein phosphatase 2A catalytic subunit beta isoform) acts, with unknown effect, on KRT8 by dephosphorylation at Ser432 (SAYGGLTsPGLSYSL).
  Evidence (PMID 16554440; Homo sapiens, HT-29 cell): K8 Ser431-P is a physiologic substrate to PP2A during hyposmotic conditions and possibly other biologic contexts.
- ERK1/2 (protein family: MAPK3, MAPK1) acts, with unknown effect, on KRT8 by phosphorylation.
  Evidence (PMID 16554440; inferred from 70% family members): Also, several probable in vivo K8 kinases have been identified including Erk1/2 for K8 Ser431 (Ku and Omary, 1997), and p38 and Jun kinases for K8 Ser73 (Ku et al., 2002a; He et al., 2002).
- Gbeta (protein family: GNB5, GNB3, GNB1, GNB2, GNB4) acts, with unknown effect, on KRT8 by phosphorylation.
  Evidence (PMID 16554440; inferred from 70% family members): Also, several probable in vivo K8 kinases have been identified including Erk1/2 for K8 Ser431 (Ku and Omary, 1997), and p38 and Jun kinases for K8 Ser73 (Ku et al., 2002a; He et al., 2002).
- MAPK1 (Mitogen-activated protein kinase 1) acts, with unknown effect, on KRT8 by phosphorylation at Ser432 (SAYGGLTsPGLSYSL).
  Evidence (PMID 16554440): Also, several probable in vivo K8 kinases have been identified including Erk1/2 for K8 Ser431 (Ku and Omary, 1997), and p38 and Jun kinases for K8 Ser73 (Ku et al., 2002a; He et al., 2002).
- MAPK3 (Mitogen-activated protein kinase 3) acts, with unknown effect, on KRT8 by phosphorylation at Ser432 (SAYGGLTsPGLSYSL).
  Evidence (PMID 22344252; Homo sapiens): Our data suggested a close relationship between k8(s431) phosphorylation and keratin reorganization in epithelial tumor cells.
  Evidence (PMID 16554440): Also, several probable in vivo K8 kinases have been identified including Erk1/2 for K8 Ser431 (Ku and Omary, 1997), and p38 and Jun kinases for K8 Ser73 (Ku et al., 2002a; He et al., 2002).